Text mining of the figure suggests these Homo sapiens genes: TNF, FAS, FADD, TRADD, TRAF2, BAX, MLKL, P2RY2, IL33, IL6, HMGB1, CGAS, P2RX7, STEAP3, GPX4, ECT, ATG7, NCOA4, CALR, ANXA1

Caption: Cell death pathways and modalities.Major cell death subroutines are as follows: a | Cell surface receptors (e.g., TNF family, Fas [280,281] induce extrinsic apoptosis via TRADD and caspases 3/7; they can also activate NF-κB for survival gene expression [282]. b | Intrinsic apoptosis is initiated by MOMP, which releases cytochrome c via BAX/BAK [283]. activating caspase 9 and downstream caspases 3/7 [284,285]. DAMPs include PGE2 and ATP. c | With caspase 8/IAP depletion/inhibition, cell surface receptors activate caspase 8, leading to MLKL-mediated necroptosis via RIPK1 [286,287]; NF-κB activation via MEKKs induces survival [288]. Proinflammatory DAMPs: HMGB1, ATP, histones, HSPs, exRNA, cfDNA, IL1α, IL33, IL6. d | ICD is initiated by ER stress. Receptors (e.g., TLRs, CD91) activate NF-κB and ISGs via TLR/STING signaling [92,289]; P2RX7 mediates ENTPD1/NT5E (abrogating immunogenicity) and activates caspases to release LAMP1/ROCK1 [290], driving immune stimulation and cell death (also via LAMP1/ROCK1-caspase cascades [13]). ICD DAMPs (CALR, HSPs, HMGB1, ATP, ANXA1, dsRNA, dsDNA, IFN-I) support antitumor immunity. e | MPT-driven necrosis is triggered by severe oxidative stress and Ca2+ overload [291]. Drugs (e.g., acetaminophen, metformin) induce Gadd45β; downstream JNK interacts with mitochondrial Sab to release ROS [292], cooperating with p53 in MPT-driven apoptosis. DAMPs: HAX1, ATP. f | Ferroptosis arises from iron overload and lipid peroxidation [293], induced by TFR or glutathione deprivation. Mediated by GPX4 inactivation or increased Fe2+ [294,295], promoting ROS release and cell death [296]. DAMPs identified in ferroptosis all have proinflammatory functions. Figure created with Bio GDP
Paper: Oncolytic virus and immunogenic cell death in cancer therapy. GuoXiu Cao, et al. Tumour Virus Res. 2025 Dec;20(NA). PMC12718214, F3
Pathway figure: Cell death pathways and modalities
